MNXR203114: reaction in the MetaNetX namespace

Reaction: (3S,4S,5R)-3,4,5-trihydroxy-2-oxohexanoate = 3-hydroxypyruvate + (R)-lactaldehyde
Mass and charge balanced.
Compounds:
- (3S,4S,5R)-3,4,5-trihydroxy-2-oxohexanoate (MNXM1411671; chebi:231436), C6H9O6, charge -1, SMILES C[C@@H](O)[C@H](O)[C@H](O)C(=O)C(=O)[O-]
- 3-hydroxypyruvate (MNXM392; chebi:17180), C3H3O4, charge -1, SMILES O=C([O-])C(=O)CO
- (R)-lactaldehyde (MNXM909; chebi:17167), C3H6O2, charge 0, SMILES C[C@@H](O)C=O

The same reaction in each source database:
- Rhea 80063: (R)-lactaldehyde + 3-hydroxypyruvate = (3S,4S,5R)-3,4,5-trihydroxy-2-oxohexanoate
